Enzyme: Deleted entry
EC 3.6.1.30
Class: Hydrolases > Acting on acid anhydrides > In phosphorus-containing anhydrides

[Comment]
* Deleted entry: m7G(5')pppN diphosphatase. Now covered by EC 3.6.1.59 [m7GpppX diphosphatase] and EC 3.6.1.62 [m7GpppN-mRNA hydrolase].

[History]
* EC 3.6.1.30 created 1978, deleted 2012
